SAM3 (SGD:S000006195)
Organism: Saccharomyces cerevisiae S288C
Type: Gene Ontology causal activity model

Annotated activities:
- SAM3 has S-adenosyl-L-methionine transmembrane transporter activity [mutant phenotype: PMID 10497160]
- SAM3 acts in putrescine transport [direct assay: PMID 17218313]
- SAM3 acts in S-adenosyl-L-methionine transport [mutant phenotype: PMID 10497160]
- SAM3 acts in spermidine transport [mutant phenotype: PMID 17218313]
- SAM3 has putrescine transmembrane transporter activity [direct assay: PMID 17218313]
- SAM3 has spermidine transmembrane transporter activity [mutant phenotype: PMID 17218313]
Other statements:
- SAM3 (located in endoplasmic reticulum) [high throughput direct assay: PMID 26928762]
- SAM3 (located in plasma membrane) [mutant phenotype: PMID 10497160]